Pathway: carnitine metabolism
Organism: Salmonella paratyphi A (strain AKU_12601)

Class: Amine and polyamine metabolism

Member: Crotonobetainyl-CoA reductase, gene caiA (SSPA0070), UniProt B5BL57, EC 1.3.8.13
  4-(trimethylamino)butanoyl-CoA + oxidized [electron-transfer flavoprotein] + H(+) = crotonobetainyl-CoA + reduced [electron-transfer flavoprotein] [RHEA:51584]
  Cofactors: FAD
  Location: Cytoplasm
  Function: Catalyzes the reduction of crotonobetainyl-CoA to gamma-butyrobetainyl-CoA.
  Evidence for the pathway: by sequence model
Member: L-carnitine CoA-transferase, gene caiB (SSPA0069), UniProt B5BL56, EC 2.8.3.21
  crotonobetainyl-CoA + (R)-carnitine = crotonobetaine + (R)-carnitinyl-CoA [RHEA:28526]
  4-(trimethylamino)butanoyl-CoA + (R)-carnitine = (R)-carnitinyl-CoA + 4-(trimethylamino)butanoate [RHEA:28418]
  Location: Cytoplasm
  Evidence for the pathway: by sequence model
Member: Crotonobetaine/carnitine--CoA ligase, gene caiC (SSPA0068), UniProt B5BL55, EC 6.2.1.48
  4-(trimethylamino)butanoate + ATP + CoA = 4-(trimethylamino)butanoyl-CoA + AMP + diphosphate [RHEA:55960]
  crotonobetaine + ATP + CoA = crotonobetainyl-CoA + AMP + diphosphate [RHEA:30079]
  (R)-carnitine + ATP + CoA = (R)-carnitinyl-CoA + AMP + diphosphate [RHEA:28514]
  Evidence for the pathway: by sequence model
Member: Carnitinyl-CoA dehydratase, gene caiD (SSPA0067), UniProt B5BL54, EC 4.2.1.149
  (R)-carnitinyl-CoA = crotonobetainyl-CoA + H2O [RHEA:28338]
  Evidence for the pathway: by sequence model
Member: Carnitine operon protein CaiE, gene caiE (SSPA0066), UniProt B5BL53
  Function: Overproduction of CaiE stimulates the activity of CaiB and CaiD.
  Evidence for the pathway: by sequence model
Member: L-carnitine/gamma-butyrobetaine antiporter, gene caiT (SSPA0071), UniProt B5BL58
  4-(trimethylamino)butanoate(in) + (R)-carnitine(out) = 4-(trimethylamino)butanoate(out) + (R)-carnitine(in) [RHEA:29427]
  Location: Cell inner membrane; Multi-pass membrane protein
  Evidence for the pathway: by sequence model
Member: Protein FixA, gene fixA (SSPA0072), UniProt B5BL59
  Function: Required for anaerobic carnitine reduction. May bring reductant to CaiA.
  Evidence for the pathway: by sequence model
Member: Protein FixB, gene fixB (SSPA0073), UniProt B5BL14
  Function: Required for anaerobic carnitine reduction. May bring reductant to CaiA.
  Evidence for the pathway: by sequence model
